Caption: Schematic depicting the extended transformations of thebaine in yeast by incorporating morA, morphine dehydrogenase, and morB, morphine reductase, from Pseudomonas putida M10 into the heterologous pathway.
Paper: A microbial biomanufacturing platform for natural and semi-synthetic opiates. Kate Thodey, et al. Nat Chem Biol. 2014 Oct;10(10):837-844. PMC4167936, F3
Pathway figure: A microbial biomanufacturing platform for natural and semi-synthetic opiates
